NEU3 (Homo sapiens): relations recorded in Comparative Toxicogenomics Database

NEU3 is affected by 17beta-estradiol [PMID 31614463]; Arsenic Trioxide [PMID 15070760]; FR900359 [PMID 37730182]; aristolochic acid A [PMID 33212167]; benzene-1,2,4-triol [PMID 23776099]; benzo[a]pyrene [PMID 20498004, 27901495]; bisphenol A [PMID 36232920]; caffeine [PMID 35688186]; catechol [PMID 23776099]; cisplatin [PMID 27392435]; doxorubicin [PMID 29803840]; hydroquinone [PMID 23776099]; leflunomide [PMID 28988120]; paracetamol [PMID 22230336, 33387578]; sodium arsenite [PMID 28589171, 34032870]; sunitinib [PMID 31533062]; urethane [PMID 28818685].